# Elovl2, elongation of very long chain fatty acids (FEN1/Elo2, SUR4/Elo3, yeast)-like 2 (Mus musculus)

Lipid-related gene in the LIPID MAPS Proteome Database (LMP000121). Gene ID 54326. UniProt Q543J1.

Synonyms: AI317360; Ssc2
Map Location: 13 A3.3 13
Catalytic Activity: A very-long-chain acyl-CoA + malonyl-CoA = CoA + a very-long-chain 3-oxoacyl-CoA + CO(2).
Similarity: Belongs to the ELO family.
GO function: fatty acid elongase activity (IEA); transferase activity, transferring acyl groups other than amino-acyl groups (IDA)
GO process: fatty acid elongation, polyunsaturated fatty acid (IEA); very long-chain fatty acid biosynthetic process (IEA); very long-chain fatty acid metabolic process (IDA)
GO component: endoplasmic reticulum (IEA); integral component of membrane (IEA)
Domains: ELO family